Pathway figure: Current biomarkers and treatment strategies in Alzheimer disease: An overview and future perspectives
Paper: Current biomarkers and treatment strategies in Alzheimer disease: An overview and future perspectives. Ritesh P. Bhole, et al. IBRO Neurosci Rep. 2024 Jun;16:8-42. PMC10758887, F16
Possible Homo sapiens genes, matched automatically to the figure's text: DKK1, LRP5, LRP6, APC, CTNNB1

Caption: Wnt/b-catenin signalling model simplified. b-catenin is destroyed and its mark genes are primarily inhibited when Wnt ligand is absent (left). The pathway is activated when Wnt binds to its receptor Frizzled and co-receptor LRP5/6. B-catenin degradation is downregulated as a result of DVL's subsequent binding to the intracellular domain of FZ, which causes the recruitment of members of the b-catenin "destruction" complex to the membrane(right).B-catenin is transferred to the nucleus as a result of accumulation, where it controls the transcription of genes that are regulated by LEF/TCF. On the left, repressive interactions are shown. Presenilin increases the phosphorylation of b-catenin, Wnt co-receptor LRP5/6 is internalised as a result of the combined action of DKK1 and KRM2 ().
